SMYD2 (SET and MYND domain containing 2)
Signalling relations curated in SPIKE. Organism: Homo sapiens.

- Upstream: HSP90AA1 activates (+) the regulation of H3 by SMYD2 by mrna stability, acting on SMYD2 [Abu-Farha 2008, PMID 18065756]
- Upstream: MYC activates (+) SMYD2 by transcription regulation. MYC putative target genes [Zeller 2006, PMID 17093053]
- Downstream: SMYD2 activates (+) the regulation of H3K4-met by H3K4-unmet by methylation, acting on H3K4-unmet [Abu-Farha 2008, PMID 18065756]
- Downstream: SMYD2 inhibits (-) TP53 by methylation [Abu-Farha 2008, PMID 18065756]
- Downstream: SMYD2 activates (+) H3 by methylation, acting on H3C7 [Abu-Farha 2008, PMID 18065756]
- Downstream: SMYD2 activates (+) the regulation of H3K36-met by H3K36-unmet by methylation, acting on H3K36-unmet [Shi 2007, PMID 17909537]
- Interacts with: CDC37 (Y2H) [PMID 17145710, 17353931]; GEMIN2 (Y2H) [PMID 17145710, 17353931]; ASPM (Y2H) [PMID 17145710, 17353931]; ZBP1 (IP) [PMID 17353931]; SMC4 (Y2H) [PMID 17145710]; MYH6 (Y2H) [PMID 17145710, 17353931]; CLASP2 (IP) [PMID 17353931]; EIF4E (Y2H) [PMID 17145710, 17353931]; AKAP9 (Y2H) [PMID 17145710, 17353931]; SNRPB2 (Y2H) [PMID 17145710]; VPS26A (Y2H) [PMID 17145710, 17353931]; GSK3B (Y2H) [PMID 17145710, 17353931]; RPL23A (Y2H) [PMID 17145710]; RADIL (IP) [PMID 17353931]; PEBP1 (Y2H) [PMID 17145710, 17353931]; ZNF512B (IP) [PMID 17353931]; EPB41L3 (Y2H) [PMID 17145710, 17353931]; MYH1 (Y2H) [PMID 17145710]; SF3A1 (Y2H) [PMID 17145710, 17353931]; LRRC26 (IP) [PMID 17353931]; PTGES3 (Y2H) [PMID 17145710, 17353931]; AHI1 (Y2H) [PMID 17145710]; HNRNPL (Y2H) [PMID 17145710, 17353931]; AKAP11 (Y2H) [PMID 17145710, 17353931]; RPS14 (Y2H) [PMID 17145710]
- Interacts with: IGF2BP1 (Y2H) [PMID 17145710, 17353931]; GSKIP (Y2H) [PMID 17145710, 17353931]; AXIN1 (Y2H) [PMID 17145710, 17353931]